Pathway: selenocysteinyl-tRNA(Sec) biosynthesis
Organism: Geotalea uraniireducens (strain Rf4) (Geobacter uraniireducens)

Class: Aminoacyl-tRNA biosynthesis

Sub-pathway: L-seryl-tRNA(Sec) from L-serine and tRNA(Sec)
Step 1 of 1: Serine--tRNA ligase, gene serS (Gura_0287), UniProt A5GD47, EC 6.1.1.11
  tRNA(Ser) + L-serine + ATP = L-seryl-tRNA(Ser) + AMP + diphosphate + H(+) [RHEA:12292]
  tRNA(Sec) + L-serine + ATP = L-seryl-tRNA(Sec) + AMP + diphosphate + H(+) [RHEA:42580]
  Location: Cytoplasm
  Function: Catalyzes the attachment of serine to tRNA(Ser). Is also able to aminoacylate tRNA(Sec) with serine, to form the misacylated tRNA L-seryl-tRNA(Sec), which will be further converted into selenocysteinyl-tRNA(Sec).
  Evidence for the pathway: by sequence model

Sub-pathway: selenocysteinyl-tRNA(Sec) from L-seryl-tRNA(Sec) (bacterial route)
Step 1 of 1: L-seryl-tRNA(Sec) selenium transferase, gene selA (Gura_4162), UniProt A5G937, EC 2.9.1.1
  L-seryl-tRNA(Sec) + selenophosphate + H(+) = L-selenocysteinyl-tRNA(Sec) + phosphate [RHEA:22728]
  Cofactors: pyridoxal 5'-phosphate
  Location: Cytoplasm
  Function: Converts seryl-tRNA(Sec) to selenocysteinyl-tRNA(Sec) required for selenoprotein biosynthesis.
  Evidence for the pathway: by sequence model
